A drug

[Properties]
Component: Prednisolone acetate, (Gentamicin sulfate | Gentamicin)

[Efficacy]
Anti-inflammatory

This drug is Prednisolone acetate and gentamicin.
KEGG drug D10302
Also called: Pred-g (TN)

[Classification]
Anatomical Therapeutic Chemical (ATC) classification > S SENSORY ORGANS > S01 OPHTHALMOLOGICALS > S01C ANTIINFLAMMATORY AGENTS AND ANTIINFECTIVES IN COMBINATION > S01CA Corticosteroids and antiinfectives in combination > S01CA02 Prednisolone and antiinfectives
USP drug classification > Ophthalmic Agents > Ophthalmic Agents, Combinations > Gentamicin Sulfate/ Prednisolone Acetate

[Comment]
ophthalmic use, infectious
ATC code: S01CA02

[Cross-references]
PubChem: 163312333
